Pathway figure: Mechanism of branched-chain amino acid transferases in different diseases: Research progress and future prospects
Paper: The mechanism of branched-chain amino acid transferases in different diseases: Research progress and future prospects. Xiazhen Nong, et al. Front Oncol. 2022;12:988290. PMC9478667, F3
Text mining of the figure suggests these Homo sapiens genes: AKT1, AKT2, AKT3, MTOR, PIK3CA, PIK3CB, PIK3CD, PIK3CG, PIK3R3, PIK3R4, PIK3R5, PIK3R6, PIK3R1, PIK3R2, SETD2, VEGFA, VEGFB, VEGFC, VEGFD, PGF

Caption: The role of BCAT in GC angiogenesis. BCAT1 activates the PI3K/AKT/mTOR signaling pathway during the growth of GC, and the activation of this pathway can induce the secretion of VEGF, HIF-1 and increase the levels of other angiogenic factors, thereby regulating angiogenesis. “+” means promotion, “-” means inhibition.
